Relations of Homo sapiens SDAD1 in Comparative Toxicogenomics Database, through Pathway Commons
Pathway Commons computed the links between genes from records about chemicals. Many just mean that two genes share a chemical or a treatment in the cited papers.

SDAD1 has its expression controlled by INS [PMID 28628672].
SDAD1 is affected by 17beta-estradiol [PMID 31614463]; 3-isobutyl-1-methyl-7H-xanthine [PMID 28628672]; 4,4'-sulfonyldiphenol [PMID 28628672]; CGP 52608 [PMID 28238834]; FR900359 [PMID 37730182]; Resveratrol [PMID 23557933]; all-trans-retinoic acid [PMID 33167477]; alpha phellandrene [PMID 25075043]; aristolochic acid A [PMID 33212167]; bis(2-chloroethyl) sulfide [PMID 19845377]; bisphenol F [PMID 28628672]; cyclosporin A [PMID 20106945, 25562108]; dexamethasone [PMID 28628672]; diethylstilbestrol [PMID 36621641]; indometacin [PMID 28628672]; nickel atom [PMID 23195993]; ozone [PMID 35430440]; p-chloromercuribenzoic acid [PMID 26272509]; paracetamol [PMID 21420995]; ribonucleotide; sunitinib [PMID 31533062]; valproic acid [PMID 29154799].
SDAD1 is in a complex with RORA.